EC 3.4.23.4: chymosin (BRENDA) (part 3 of 3)
Reaction: Broad specificity similar to that of pepsin A. Clots milk by cleavage of a single Ser-Phe105-/-Met-Ala bond in kappa-chain of casein

Molecular weight:
- 30700 Da (amino acid composition); Bos taurus [Foltmann 1970]
- 33000 Da (gel filtration); Bos taurus [Foltmann 1970]
- 35600 Da (calculated peptide mass, SDS-PAGE); Camelus dromedarius [Kappeler 2006]
- 35600 Da (when the proenzyme is brought to pH 4.2, removal of 42 N-terminal residues results in an active form of chymosin of 35600 Da); Bos taurus [Kumar 2010]
- 36000 Da (? * 36000, SDS-PAGE); Bos taurus [Malak 1996]
- 36000 Da (? * 36000, SDS-PAGE, similar enzyme); Felis catus [Jensen 1982]
- 36000 Da (purified chymosin, gel filtration); Bos taurus [Moschopoulou 2006]
- 36000 Da (x * 36000, SDS-PAGE); Capra hircus [Kumar 2006]
- 36000 Da (x * 36000, SDS-PAGE, recombinant chymosin); Bubalus bubalis [Vallejo 2008]
- 36300 Da (two-dimensional electrophoresis technique); Bos taurus [Kleinert 1988]
- 36500 Da (sedimentation, diffusion); Bos taurus [Foltmann 1970]
- 37000 Da (x * 37000, SDS-PAGE); Rhizopus microsporus [Sun 2014]
- 40000 Da (apparent molecular weight, determined by comparison to a Novex Mark12TM); Camelus dromedarius [Kappeler 2006]
- 40000 Da (x * 40000, SDS-PAGE); Bos taurus [Noseda 2014]
- 40000 Da (x * 40000, active chymosin, SDS-PAGE); Camelus dromedarius [Wang 2015]
- 42000 Da (x * 42000, deglycosylated recombinant enzyme, SDS-PAGE); Camelus dromedarius [Wang 2015]
- 42000 x * 42000, recombinant enzyme, SDS-PAGE; Capra hircus [Eskandari 2012]
- 44000 Da (x * 44000, SDS-PAGE); Rhizomucor pusillus [Beldarrain 2000]
- 45000 Da (x * 45000, glycosylated recombinant enzyme, SDS-PAGE); Camelus dromedarius [Wang 2015]

pH optimum:
- 2.5; Felis catus [Jensen 1982]
- 3.7 (isoform chymosin B); Bos taurus [Kumar 2010]
- 4; Bos taurus, Callithrix jacchus [Malak 1996, Kageyama 2004]
- 4.2 (isoform chymosin A); Bos taurus [Kumar 2010]
- 4.5 (recombinant chymosin); Bubalus bubalis [Vallejo 2008]
- 4.9 (for proteolysis of undecapeptide analogue to chymosin sensitive region of the bovine kappa casein); Bos taurus [Kappeler 2006]
- 5; Bos taurus [Miyoshi 1976, Espinoza-Molina 2016]
- 5 (optimum for milk clotting activity); Camelus dromedarius [Wang 2015]
- 5.1 (for proteolysis of the undecapeptide analogue to chymosin sensitive region of bovine kappa casein); Camelus dromedarius [Kappeler 2006]
- 5.2; Rhizopus microsporus [Sun 2014]
- 5.5; Capra hircus, Bos taurus [Kumar 2006, Noseda 2014]
- 5.5 (pH optimum for milk-clotting activity); Bos taurus, Vicugna pacos [Belenkaya 2018]
- 5.65 (assay at); Alces alces alces [Balabova 2023]
- 6-7; Bos grunniens [Ersoez 2019]
- 6.5 (pH optimum for the Tol-A-III-chymosin fusion protein); Bos taurus [Ulusu 2016]

pH range:
- 1-5 (acid-denatured hemoglobin, pH 1: about 80% of maximum activity, pH 5: about 30% of maximum activity); Felis catus [Jensen 1982]
- 2-6; Bos taurus [Malak 1996]
- 2-6.7; Bos taurus, Camelus dromedarius [Kappeler 2006]
- 3-10 (pH 3: about 80% of maximum activity, pH 10: about 20% of maximum activity); Bos taurus [Miyoshi 1976]
- 4-8 (the enzyme shows about 60% activity at pH 4.0, about 80% activity at pH 5.5, 100% activity at pH 6.0, about 95% activity at pH 7.0, about 38% activity at pH 7.5, and about 20% activity at pH 8.0); Bos grunniens [Ersoez 2019]
- 4.5 (using alpha- and beta-casein as substrate); Bos taurus [Kumar 2010]
- 4.6-5.6; Bos taurus [Moschopoulou 2006]
- 4.85 (calculated isoelectric point); Camelus dromedarius [Kappeler 2006]
- 5-6.9 (recombinant chymosin shows coagulant activity from pH 5.0 to 6.9); Bos taurus [Espinoza-Molina 2016]
- 5-9 (the Tol-A-III-chymosin fusion protein shows more than 60% activity between pH 5.0 and 9.0); Bos taurus [Ulusu 2016]
- 5.1-6.7 (at pH 5.1, the relative clotting activity decreases to 50% and further declines to 17% and 10% at pH 5.6 and pH 6.7, respectively); Camelus dromedarius [Wang 2015]
- 5.5 (measured isoelectric point); Camelus dromedarius [Kappeler 2006]
- 5.5 (using kappa-casein as substrate); Bos taurus [Kumar 2010]
- 5.5-6 (100% activity at pH 5.5, about 20% activity at pH 6.0, the enzyme almost completely loses its activity at pH 7.0); Vicugna pacos [Belenkaya 2018]
- 5.5-6 (100% activity at pH 5.5, about 90% activity at pH 6.0, about 30% activity at pH 6.5, the enzyme almost completely loses its activity at pH 7.0); Bos taurus [Belenkaya 2018]
- 5.5-8 (sharp decline of activity up to pH 5.8, moderate decline at higher pH with complete loss of activity at pH 8); Capra hircus [Kumar 2006]
- 5.6; Bos taurus [Moschopoulou 2006]
- 5.8 (using whole casein as substrate); Bos taurus [Kumar 2010]

Temperature optimum:
- the substrate temperature was found to influence milk clotting activity, optimum substrate temperature is 65°C; Capra hircus [Kumar 2006]
- 30 °C (assay at); Bos taurus [McCaman 1985, Williams 1997, Foltmann 1970, Pitts 1993]
- 30 °C (milk clotting activity); Capra hircus [Kumar 2006]
- 30-50 °C; Bos taurus [Kumar 2010]
- 35 38; Capra hircus [Tyagi 2016]
- 35-40 °C; Bos taurus [Espinoza-Molina 2016]
- 37 °C; Bos taurus, Bubalus bubalis [Malak 1996, Vallejo 2008, Noseda 2014]
- 40 °C; Bos grunniens [Ersoez 2019]
- 40 °C (temperature optimum for the Tol-A-III-chymosin fusion protein); Bos taurus [Ulusu 2016]
- 42 °C (for proteolysis of the undecapeptide analogue to chymosin sensitive region of bovine kappa casein); Bos taurus, Camelus dromedarius [Kappeler 2006]
- 45-55 °C (optimum for milk clotting activity); Camelus dromedarius [Wang 2015]
- 47 °C (for proteolysis of the undecapeptide analogue to chymosin sensitive region of camel kappa casein); Camelus dromedarius [Kappeler 2006]
- 50 °C; Bos taurus [Miyoshi 1976]
- 50-55 °C (recombinant enzyme); Alces alces alces [Balabova 2023]
- 55 °C (proteolytic activity); Capra hircus [Kumar 2006]
- 56 °C (for proteolysis of the undecapeptide analogue to chymosin sensitive region of camel kappa casein); Bos taurus [Kappeler 2006]
- 60 °C; Rhizopus microsporus [Sun 2014]

Temperature range:
- the substrate temperature was found to influence milk clotting activity, sharp optimum at 65°C with complete loss of activity at 75°C, less than 20% of activity at 30°C; Capra hircus [Kumar 2006]
- 20-60 °C (20°C: about 25% of maximum activity, 60°C: about 50% of maximum activity); Bos taurus [Miyoshi 1976]
- 20-60 °C (the enzyme shows about 30% activity at 20°C, about 85% activity at 30°C, 100% activity at 40°C, about 70% activity at 50°C and about 60% activity at 60°C); Bos grunniens [Ersoez 2019]
- 25-45 °C; Bubalus bubalis [Vallejo 2008]
- 25-50 °C (recombinant chymosin shows coagulant activity from 25 to 50°C); Bos taurus [Espinoza-Molina 2016]
- 25-55 °C (activity range); Alces alces alces [Balabova 2023]
- 30-55 °C (the Tol-A-III-chymosin fusion protein shows high activity between 30 and 55°C); Bos taurus [Ulusu 2016]
- 30-60 °C (milk clotting activity declines moderately up to 55°C (80% of maximum activity) and than drops to 40% of activity at 60°C proteolytic activity at 30°C and 60°C approximately 80% of maximum activity); Capra hircus [Kumar 2006]
- 35-60 °C (relative activity of 50% is observed at temperatures of 35°C and 60°C. Chymosin activity completely ceases below 20°C or above 70°C); Camelus dromedarius [Wang 2015]
- 5-52.5 °C; Bos taurus [Kappeler 2006]
- 5-55 °C; Camelus dromedarius [Kappeler 2006]

pI:
- 4.55 (isoelectric focusing); Bos taurus [Kumar 2010]
- 4.6 (recombinant chymosin); Bos taurus [Reh 2007]

pH stability:
- 2; Bos taurus [Foltmann 1970]
- 2-3.8; Camelus dromedarius [Kappeler 2006]
- 2-6 (under incubation at 37°C for 24 and 48 h, loss of activity at pH 3.5 and pH 7.0, trangenic chymosin and recombinant chymosin are inactivated slightly faster than the native enzyme); Bos taurus [Starovoitova 2006]
- 2-6.5 (crystalline chymosin exhibits optimum stability at pH between 5.3 and 6.3, the enzyme is moderately stable at pH 2.0, but the enzyme is unstable at pH around 3.5 and above 6.5, clotting activity is not observed at pH 7.0); Bos taurus [Kumar 2010]
- 2-8 (the enzyme retains 80% of activity within pH 2.0-8.0); Rhizopus microsporus [Sun 2014]
- 2.5-6.5 (the recombinant enzyme is highly active and stable over a wide pH range (from 2.5 to 6.0) at 20°C for 8 h. Relative clotting activity declines when the recombinant chymosin is kept at a pH value above 6.0. No detectable clotting activity at pH 6.5); Camelus dromedarius [Wang 2015]
- 3.5 (rapid loss of activity); Bos taurus [Foltmann 1970]
- 3.5-7 (the enzyme remains stable (100% activity) for 1 h at pH 3.5-7.0. At pH 7.5 and 8.0, the activity drops to about 40% and 20%, respectively. The enzyme is inactive after 1 h at pH 9.0); Bos grunniens [Ersoez 2019]
- 5.3-6.3 (highest stability); Bos taurus [Foltmann 1970]
- 7 (rapid loss of activity above); Bos taurus [Foltmann 1970]

Thermal stability:
- the enzyme undergoes irreversible, highly scan-rate-dependent thermal denaturation under all the experimental conditions investigated (pH 2-12, 20-50°C). Between pH 3.0 and 7.0, only one endotherm characterizes the thermal denaturation of the enzyme. Upon reaching pH 7.5, the denaturation is characterized by two endotherms; Rhizomucor pusillus [Beldarrain 2000]
- 25 °C (most stable at pH 5.0, denaturation can be fitted to the two-state irreversible model); Rhizomucor pusillus [Beldarrain 2000]
- 25-50 °C (transgenic chymosin loses activity slightly faster than abomasal enzyme and recombinant enzyme); Bos taurus [Starovoitova 2006]
- 35-55 °C (the enzyme activity remains stable after 30 min at 35-55°C and drops to about 20% after 30 min at 60°C); Bos taurus [Belenkaya 2018]
- 35-60 °C (the enzyme activity remains stable after 30 min at 35-60°C); Vicugna pacos [Belenkaya 2018]
- 4-70 °C (after 1 h at 4, 10, 20, 30, 40, 50 and 60°C, the enzyme shows about 99%, 80%, 70%, 60%, 60%, 55% and 40% residual activity, respectively. The enzyme is inactive after 1 h at 70°C); Bos grunniens [Ersoez 2019]
- 40 °C (the enzyme is stable until 40°C for 30 min while losing 40 and 80% of its activity after incubation at 45 and 50°C for 30 min, respectively); Rhizopus microsporus [Sun 2014]
- 40-55 °C (no residual clotting activities at temperatures higher than 55°C); Camelus dromedarius [Kappeler 2006]
- 45 °C (about 25% loss of activity after 60 min); Bos taurus [Kawaguchi 1987]
- 5 °C (very stable below, suspension of crystals); Bos taurus [Foltmann 1970]
- 50 °C (about 80% loss of activity after 30 min); Bos taurus [Kawaguchi 1987]
- 50 °C (after 8 h of incubation, between 0 and 20°C the enzyme shows 100% activity, while at 30°C and 40°C 70% and 35% is retained, respectively. The enzyme is inactive after 8 h at 50°C); Camelus dromedarius [Wang 2015]
- 50-60 °C (chymosin is stable up to 50°C and a relative milk-clotting activity of 50% is recorded when the temperature is raised to 60°C); Bos taurus [Kumar 2010]
- 55 °C (95% loss of activity after 10 min); Bos taurus [Kawaguchi 1987]
- 55 °C (active up to, complete inactivation at 60°C); Alces alces alces [Balabova 2023]
- 55 °C (stable up to 55°C, more thermostable than cattle chymosin and equally stable as buffalo chymosin); Capra hircus [Kumar 2006]
- 56 °C (chymosin-mediated hydrolysis of alphas1 casein is slower in cheeses treated at 56°C); Camelus dromedarius, Bos taurus [Costabel 2015a, Costabel 2015b]
- 60 °C (melting temperature of the singly glycosylated enzyme); Camelus dromedarius [Langholm Jensen 2013]
- 65 °C (transition midpoint); Rhizomucor pusillus [Beldarrain 2000]
- 75 °C (it is not possible to coagulate milk with chymosin at 75°C due to its loss of activity); Bos taurus [Rayanatou 2017]

Stability:
- for prochymosins activation, the supernatant is adjusted to pH 2.0 and incubated for 2 h at 25°C, then adjusted to pH 6.3 and left again at 25°C for 1 h; Capra hircus [Eskandari 2012]

Storage:
- -20°C, Tris-HCl buffer, pH 8.0, glycerol; Callithrix jacchus [Kageyama 2004]
- 0-20°C, at pH 5.5, 8 h, no loss of activity; Camelus dromedarius [Wang 2015]
- 40°C, at pH 5.5, 8 h, 37.5% residual activity; Camelus dromedarius [Wang 2015]
- 4°C, at pH 3.0 and 6.2, 3 days, maximum stability; Bos taurus [Kumar 2010]
- 50°C, at pH 5.5, complete loss of activity; Camelus dromedarius [Wang 2015]
- very stable below 5°C, suspension of crystals; Bos taurus [Foltmann 1970]

Organic solvents:
- urea (chymosin loses 50% of its activity after incubation in 4.6 M urea at 37°C for 30 min); Bos taurus [Kumar 2010]

Crystal structure:
- doubly and singly glycosylated variants of chymosin, vapor diffusion method, using 2 M ammonium sulfate, 100 mM bis-Tris buffer in the pH range 5.1-6.5; Camelus dromedarius [Langholm Jensen 2013]
- loop exchange mutant; Bos taurus [Nugent 1996]
- modeling of chymosin in complex with residues 97-112 of bovine kappa-casein. Substrate binds in an extended conformation with charged residues on either side of the scissile bond playing an important role in stabilizing the binding pose. Substrate residues Lys111 and Lys112 bind to the N-terminal domain of chymosin displacing a conserved water molecule. A cluster of histidine and proline residues, His98-Pro99-His100-Pro101-His102, in kappa-casein binds to the C-terminal domain of the protein, where neighboring conserved arginine residue Arg97 is important for stabilizing the binding pose. The catalytic site including the catalytic water molecule is stable in the starting conformation of the general acid/base catalytic mechanism for 18 ns of molecular dynamics simulations; Bos taurus [Palmer 2010]
- point mutants; Bos taurus [Williams 1997, Pitts 1993]
- prochymosin mutant; Bos taurus [Strop 1990]
- unglycosylated chymosin, vapor diffusion method, using 100 mM NaH2PO4 pH 5.5, 1.5 M NaCl; Bos taurus [Langholm Jensen 2013]

Cloning:
- expressed as inclusion bodies in Escherichia coli; Bos taurus [Reh 2007]
- expressed in Escherichia coli and in Saccharomyces cerevisiae; Bos taurus [Kumar 2010]
- expressed in Escherichia coli BL21(DE3) cells; Capra hircus, Bos taurus, Vicugna pacos [Eskandari 2012, Belenkaya 2018]
- expressed in Komagataella phaffii (Pichia pastoris strain GS115); Bos grunniens [Ersoez 2019]
- expressed in Nicotiana tabacum cultivar Petite Havana; Bos taurus [Wei 2016]
- expressed in Pichia pastoris strain GS115; Bos taurus, Camelus dromedarius [Noseda 2014, Wang 2015]
- expressed in Pichia pastoris strain KM71H; Bos taurus [Espinoza-Molina 2016]
- expressed in Pichia pastoris strain X-33; Capra hircus [Tyagi 2016]
- expressed in Zea mays seeds; Capra hircus [Liu 2017]
- expression in Aspergillus niger; Bos taurus [Justesen 2009]
- expression in Aspergillus niger var. awamori dgr246pyrG; Camelus dromedarius [Kappeler 2006]
- expression in Kluyveromyces lactis; Bos taurus [Starovoitova 2006]
- expression in Pichia pastoris; Rhizomucor pusillus [Beldarrain 2000]
- expression in Saccharomyces cerevisiae strain INVSC1; Callithrix jacchus [Kageyama 2004]
- gene CYM, recombinant enzyme expression in Kluyveromyces lactis strain GG799 from plasmid pSVB-Alc, recombinant enzyme expression in Escherichia coli; Alces alces alces [Balabova 2023]
- loop exchange mutant expressed in Trichoderma reesei; Bos taurus [Nugent 1996]
- point mutants expressed in Escherichia coli and Trichoderma reesei; Bos taurus [Williams 1997, Pitts 1991]
- prochymosin cDNA, expressed as a NusA fusin protein in Escherichia coli, low level of milk clotting activity after activation at acidic pH; Capra hircus [Kumar 2007]
- prochymosin fusion product expressed in Escherichia coli; Bos taurus [Strop 1990]
- S351T mutant of prochymosin as fusion protein with the Aspergillus niger enzyme glucoamylase in Aspergillus niger var. awamori, insertion of a short peptide linker between the proteins with the sequence TDNST; Bos taurus [van den Brink 2006]
- the enzyme as a fusion with Tol-A-III protein is expressed in Escherichia coli BL21 (DE3) cells; Bos taurus [Ulusu 2016]

Purification:
- ammonium sulfate precipitation, Q Sepharose column chromatography, and Sephadex S-100 gel filtration; Rhizopus microsporus [Sun 2014]
- by affinity chromatography MIMO1300 matrix; Camelus dromedarius [Kappeler 2006]
- by affinity chromatography on a bacitracin-Sepharose column; Bos taurus [Starovoitova 2006]
- DEAE-cellulose column chromatography, gel filtration; Bos taurus [Kumar 2010]
- extraction by application of ultrasound; Bos taurus [Zayas 1987]
- gel filtration and anion-exchange chromatography; Bos taurus [Moschopoulou 2006]
- metal affinity chromatography; Capra hircus [Eskandari 2012]
- Ni-NTA affinity column chromatography; Bos taurus [Ulusu 2016]
- phenyl Superose column chromatography; Bos taurus, Camelus dromedarius [Langholm Jensen 2013]
- purification by partitioning between aqueous two-phase systems; Bos taurus [Reh 2007]
- resolves into three major peaks in DEAE chromatography; Capra hircus [Kumar 2006]
- similar enzyme; Felis catus [Jensen 1982]
- ultrafiltration and Superdex 75 gel filtration; Bos taurus [Noseda 2014]

Renaturation:
- oxidative refolding of solubilized enzyme obtained from inclusion bodies at pH 2 to obtain autoconversion of prochymosin to active chymosin; Bos taurus [Reh 2007]
- using 8 M urea, at 25°C; Capra hircus [Eskandari 2012]

Application:
- under typical cheese-making conditions (pH 6.6, 0-2 mM CaCl2) the clotting activity of camel chymosin is ca. 80% higher than the activity of bovine chymosin (average clotting activity of camel chymosin is 70% higher than the activity of bovine chymosin), camel chymosin is more thermostable than bovine chymosin; Camelus dromedarius [Kappeler 2006]
- food industry (chymosin constitutes a traditional ingredient for enzymatic milk coagulation in cheese making); Bos taurus, Camelus dromedarius [Moller 2012]
- food industry (coagulant for cheese making); Bos taurus [Kumar 2010]
- food industry (the enzyme is used for the production of Reggianito cooked cheese); Camelus dromedarius, Bos taurus [Costabel 2015a, Costabel 2015b]
- food industry (the enzyme is used industrially in cheese production); Bos taurus, Camelus dromedarius [Langholm Jensen 2013]
- food industry (the enzyme plays an essential role in the coagulation of milk in the cheese industry); Bos taurus [Wei 2016]
- food industry (used as milk coagulant in cheese preparation); Capra hircus [Kumar 2006]
- food industry (used for the production of dairy products); Bos taurus [Bansal 2007]
- food industry the enzyme is used as milk coagulant in the cheese industry; Capra hircus [Eskandari 2012]
- food industry used for the production of dairy products; Bos taurus [Renan 2007]
- synthesis use of chymosin to cleave a pro-chymosin derived fusion tag releasing native target proteins. After modification of the pro-chymosin fusion tag chymosin can remove this tag at more neutral pH 6.2, less prone to compromise the integrity of target proteins. Chymosin produces intact native target protein both at the level of small and large-scale preparations; Bos taurus [Justesen 2009]

Names used:
- acid protease, major component of rennet (milk clotting enzyme); Capra hircus [Kumar 2006]
- Chn; Alces alces alces [Balabova 2023]
- CHY-MAX 200 (commercial preparation); Bos taurus [Rayanatou 2017]
- chymosin; Bubalus bubalis [Vallejo 2008]
- chymosin A; Bos grunniens [Ersoez 2019]
- chymosin A (allelic form); Bos taurus [Kumar 2010]
- chymosin B; Bos taurus [Noseda 2014]
- chymosin B (allelic form); Bos taurus [Kumar 2010]
- CYM; Bos taurus, Alces alces alces [Espinoza-Molina 2016, Balabova 2023]
- CYM (gene name, encodes a preprochymosin); Bos taurus [Wei 2016]
- MCE; Alces alces alces [Balabova 2023]
- milk-clotting enzyme; Alces alces alces [Balabova 2023]
- prochymosin; Capra hircus [Eskandari 2012]
- prochymosin (cDNA predicted to code for 365 amino acids with a 42 amino acids long pro-region); Capra hircus [Kumar 2007]
- prochymosin (inactive); Bos taurus [Reh 2007]
- prochymosin (inactive precursor); Capra hircus [Kumar 2006]
- prochymosin (proenzyme); Bos taurus, Capra hircus [Ulusu 2016, Liu 2017]
- prochymosin proenzyme; Capra hircus [Tyagi 2016]
- rCH (recombinant enzyme); Bos taurus, Vicugna pacos [Belenkaya 2018]
- rChn-Alc-KL; Alces alces alces [Balabova 2023]
- rennin; Capra hircus, Bos taurus [Eskandari 2012, Wei 2016]

Organism:
- chymosin derived as commercial enzyme preparation (Maxiren) from a genetically modified yeast Kluyveromyces lactic; Bos taurus [Renan 2007]
- similarar enzyme; Absidia cylindrospora [Abdel-Fattah 1987]

KM (mM):
- 0.0178 fluorescein thiocarbamoyl-kappa-casein at pH 5.5 and 37°C; Capra hircus [Tyagi 2016]

Temperature Range [°C]:
- 20 50 the enzyme shows more than 90% activity over a temperature range of 30-45°C and about 75% activity at 20°C and 50°C; Capra hircus [Tyagi 2016]

Temperature Stability [°C]:
- 60 the recombinant enzyme retains 42% of relative milk clotting activity at 60°C; Capra hircus [Tyagi 2016]

pH Optimum:
- 5.5 pH optimum for milk-clotting activity; Capra hircus [Tyagi 2016]

pH Range:
- 5 6.5 the enzyme retains about 65%, 100%, 85% and 69% of milk clotting activity at pH 5.0, 5.5, 6.0 and 6.5, respectively; Capra hircus [Tyagi 2016]

References:
[Malak 1996] Malak, C.A.A.; El Adab, I.F.G.A.; Vukashinovic, V.; Zalunin, I.A.; Timokhina, E.A.; Lavrenova, G.I.; Stepanov, V.M. Buffalo (Bos buffali L.) chymosin purification and properties (1996), Comp. Biochem. Physiol. B, 113, 57-62.
[Kleinert 1988] Kleinert, T.; Lange, I.; Roesicke, B.; Honig, A.; Schleusener, R. Characterization and preparation of chymosin from calf rennet samples by means of isoelectric focusing (1988), Acta Biotechnol., 8, 367-375.
[Zayas 1987] Zayas, J.F. Properties and quality characteristics of rennin extracted by ultrasound (1987), Biotechnol. Bioeng., 29, 969-975.
[Kawaguchi 1987] Kawaguchi, Y.; Kosugi, S.; Sasaki, K.; Uozumi, T.; Beppu, T. Production of chymosin in Escherichia coli cells and its enzymatic properties (1987), Agric. Biol. Chem., 51, 1871-1877.
[McCaman 1985] McCaman, M.T.; Andrews, W.H.; Files, J.G. Enzymatic properties and processing of bovine prochymosin synthezised in Escherichia coli (1985), J. Biotechnol., 2, 177-190.
[Jensen 1982] Jensen, T.; Axelsen, N.H.; Foltmann, B. Isolation and partial characterization of prochymosin and chymosin from cat (1982), Biochim. Biophys. Acta, 705, 249-256.
[Miyoshi 1976] Miyoshi, M.; Yoon, C.H.; Ibuki, F.; Kanamori, M. The characterization of rennin action on kappa-casein using CM-cellulose (1976), Agric. Biol. Chem., 40, 347-352.
[Williams 1997] Williams, M.G.; Wilsher, J.; Nugent, P.; Mills, A.; Dhanaraj, V.; Fabry, M.; Sedlacek, J.; Uusitalo, J.M.; Penttila, M.E.; Pitts, J.E.; Blundell, T.L. Mutagenesis, biochemical characterization and X-ray structural analysis of point mutants of bovine chymosin (1997), Protein Eng., 10, 991-997.
[Foltmann 1970] Foltmann, B. Prochymosin and chymosin (prorennin and rennin) (1970), Methods Enzymol., 19, 421-436.
[Abdel-Fattah 1987] Abdel-Fattah, A.F.; Abdel-Mohsen, S.I.; El-Aassar, S.A. Purification and properties of rennin-like enzyme from Absidia cylindrospora (1987), Zentralbl. Mikrobiol., 142, 37-40.
[Pitts 1991] Pitts, J.E.; Quinn, D.; Uusitalo, J.; Penttilae, M. Protein engineering of chymosin and expression in Trichoderma reesei (1991), Food Biotechnol., 19, 663-666.
[Strop 1990] Strop, P.; Sedlacek, J.; Stys, J.; Kaderabkova, Z.; Blaha, I.; Pavlickova, L.; Pohl, J.; Fabry, M.; Kostka, V.; Newman, M.; Frazao, C.; Shearer, A.; Tickle, I.J.; Blundell, T.L. Engineering enzyme subsite specificity: preparation, kinetic characterization, and X-ray analysis at 2.0-A resolution of Val111Phe site-mutated calf chymosin (1990), Biochemistry, 29, 9863-9871.
[Pitts 1993] Pitts, J.E.; Uusitalo, J.M.; Mantafounis, D.; Nugent, P.G.; Quinn, D.D.; Orprayoon, P.; Penttilae, M.E. Expression and characterisation of chymosin pH optima mutants produced in Trichoderma reesei (1993), J. Biotechnol., 28, 69-83.
[Nugent 1996] Nugent, P.G.; Albert, A.; Orprayoon, P.; Wilsher, J.; Pitts, J.E.; Blundell, T.L.; Dhanaraj, V. Protein engineering loops in aspartic proteinases: site-directed mutagenesis, biochemical characterization and X-ray analysis of chymosin with a replaced loop from rhizopuspepsin (1996), Protein Eng., 9, 885-893.
[Beldarrain 2000] Beldarrain, A.; Acosta, N.; Montesinos, R.; Mata, M.; Cremata, J. Characterization of Mucor pusillus rennin expressed in Pichia pastoris: enzymic, spectroscopic and calorimetric studies (2000), Biotechnol. Appl. Biochem., 31, 77-84.
[Kappeler 2006] Kappeler, S.R.; van den Brink, H.J.; Rahbek-Nielsen, H.; Farah, Z.; Puhan, Z.; Hansen, E.B.; Johansen, E. Characterization of recombinant camel chymosin reveals superior properties for the coagulation of bovine and camel milk (2006), Biochem. Biophys. Res. Commun., 342, 647-654.
[Kageyama 2004] Kageyama, T. Role of S1 loop residues in the substrate specificities of pepsin A and chymosin (2004), Biochemistry, 43, 15122-15130.
[Starovoitova 2006] Starovoitova, V.V.; Velichko, T.I.; Baratova, L.A.; Filippova, I.Y.; Lavrenova, G.I. A comparative study of functional properties of calf chymosin and its recombinant forms (2006), Biochemistry (Moscow), 71, 320-324.
[Moschopoulou 2006] Moschopoulou, E.E.; Kandarakis, I.G.; Alichanidis, E.; Anifantakis, E.M. Purification and characterization of chymosin and pepsin from kid (2006), J. Dairy Res., 73, 49-57.
[Kumar 2006] Kumar, A.; Sharma, J.; Mohanty, A.K.; Grover, S.; Batish, V.K. Purification and characterization of milk clotting enzyme from goat (Capra hircus) (2006), Comp. Biochem. Physiol. B, 145, 108-113.
[Kumar 2007] Kumar, A.; Sharma, J.; Grover, S.; Mohanty, A.K.; Batish, V.K. Molecular cloning and expression of goat (Capra hircus) prochymosin in E. coli (2007), Food Biotechnol., 21, 57-69.
[Bansal 2007] Bansal, N.; Fox, P.F.; McSweeney, P.L. Aggregation of rennet-altered casein micelles at low temperatures (2007), J. Agric. Food Chem., 55, 3120-3126.
[Renan 2007] Renan, M.; Guyomarch, F.; Chatriot, M.; Gamerre, V.; Famelart, M.H. Limited enzymatic treatment of skim milk using chymosin affects the micelle/serum distribution of the heat-induced whey protein/kappa-casein aggregates (2007), J. Agric. Food Chem., 55, 6736-6745.
[van den Brink 2006] van den Brink, H.J.; Petersen, S.G.; Rahbek-Nielsen, H.; Hellmuth, K.; Harboe, M. Increased production of chymosin by glycosylation (2006), J. Biotechnol., 125, 304-310.
[Reh 2007] Reh, G.; Spelzini, D.; Tubio, G.; Pico, G.; Farruggia, B. Partition features and renaturation enhancement of chymosin in aqueous two-phase systems (2007), J. Chromatogr. B, 860, 98-105.
[Vallejo 2008] Vallejo, J.A.; Ageitos, J.M.; Poza, M.; Villa, T.G. Cloning and expression of buffalo active chymosin in Pichia pastoris (2008), J. Agric. Food Chem., 56, 10606-10610.
[Palmer 2010] Palmer, D.S.; Christensen, A.U.; Sörensen, J.; Celik, L.; Qvist, K.B.; Schiott, B. Bovine chymosin: a computational study of recognition and binding of bovine kappa-casein (2010), Biochemistry, 49, 2563-2573.
[Kumar 2010] Kumar, A.; Grover, S.; Sharma, J.; Batish, V.K. Chymosin and other milk coagulants: sources and biotechnological interventions (2010), Crit. Rev. Biotechnol., 30, 243-258.
[Justesen 2009] Justesen, S.F.; Lamberth, K.; Nielsen, L.L.; Schafer-Nielsen, C.; Buus, S. Recombinant chymosin used for exact and complete removal of a prochymosin derived fusion tag releasing intact native target protein (2009), Protein Sci., 18, 1023-1032.
[Langholm Jensen 2013] Langholm Jensen, J.; Molgaard, A.; Navarro Poulsen, J.C.; Harboe, M.K.; Simonsen, J.B.; Lorentzen, A.M.; Hjerno, K.; van den Brink, J.M.; Qvist, K.B.; Larsen, S. Camel and bovine chymosin: the relationship between their structures and cheese-making properties (2013), Acta Crystallogr. Sect. D, 69, 901-913.
[Sun 2014] Sun, Q.; Wang, X.P.; Yan, Q.J.; Chen, W.; Jiang, Z.Q. Purification and characterization of a chymosin from Rhizopus microsporus var. rhizopodiformis (2014), Appl. Biochem. Biotechnol., 174, 174-185.
[Eskandari 2012] Eskandari, M.; Hosseini, A.; Alasvand Zarasvand, S.; Aminlari, M. Cloning, expression, purification and refolding of caprine prochymosin (2012), Food Biotechnol., 26, 143-153.
[Moller 2012] Moller, K.K.; Rattray, F.P.; Sorensen, J.C.; Ardoe, Y. Comparison of the hydrolysis of bovine kappa-casein by camel and bovine chymosin: a kinetic and specificity study (2012), J. Agric. Food Chem., 60, 5454-5460.
[Costabel 2015a] Costabel, L.M.; Bergamini, C.V.; Pozza, L.; Cuffia, F.; Candioti, M.C.; Hynes, E. Influence of chymosin type and curd scalding temperature on proteolysis of hard cooked cheeses (2015), J. Dairy Res., 82, 375-384.
[Costabel 2015b] Costabel, L.M.; Bergamini, C.V.; Pozza, L.; Cuffia, F.; Candioti, M.C.; Hynes, E. Influence of chymosin type and curd scalding temperature on proteolysis of hard cooked cheeses (2015), J. Dairy Res., 85, 375-384.
[Noseda 2014] Noseda, D.G.; Blasco, M.; Recupero, M.; Galvagno, M.A. Bioprocess and downstream optimization of recombinant bovine chymosin B in Pichia (Komagataella) pastoris under methanol-inducible AOXI promoter (2014), Protein Expr. Purif., 104, 85-91.
[Wang 2015] Wang, N.; Wang, K.Y.; Li, G.; Guo, W.; Liu, D. Expression and characterization of camel chymosin in Pichia pastoris (2015), Protein Expr. Purif., 111, 75-81.
[Belenkaya 2018] Belenkaya, S.; Rudometov, A.; Shcherbakov, D.; Balabova, D.; Kriger, A.; Belov, A.; Koval, A.; Elchaninov, V. Biochemical properties of recombinant chymosin in alpaca (Vicugna pacos L.) (2018), Appl. Biochem. Microbiol., 54, 569-576 .
[Rayanatou 2017] Rayanatou, I.A.; Mahamadou, E.G.; Garric, G.; Harel-Oger, M.; Leduc, A.; Jardin, J.; Briard-Bion, V.; Cauty, C.; Adakal, H.; Grongnet, J.F.; Gaucheron, F. Physico-chemical characterization of dairy gel obtained by a proteolytic extract from Calotropis procera - A comparison with chymosin (2017), Food Chem., 232, 405-412 .
[Wei 2016] Wei, Z.Y.; Zhang, Y.Y.; Wang, Y.P.; Fan, M.X.; Zhong, X.F.; Xu, N.; Lin, F.; Xing, S.C. Production of bioactive recombinant bovine chymosin in tobacco plants (2016), Int. J. Mol. Sci., 17, E624 .
[Tyagi 2016] Tyagi, A.; Kumar, A.; Yadav, A.; Chandola Saklani, A.; Grover, S.; Batish, V. Functional expression of recombinant goat chymosin in Pichia pastoris bioreactor cultures A commercially viable alternate (2016), LWT-Food Sci. Technol., 69, 217-224 .
[Espinoza-Molina 2016] Espinoza-Molina, J.A.; Acosta-Muniz, C.H.; Sepulveda, D.R.; Zamudio-Flores, P.B.; Rios-Velasco, C. Codon optimization of the "Bos taurus Chymosin" gene for the production of recombinant chymosin in Pichia pastoris (2016), Mol. Biotechnol., 58, 657-664 .
[Ulusu 2016] Ulusu, Y.; Sentuerk, S.B.; Kudug, H.; Goekce, I. Expression, purification, and characterization of bovine chymosin enzyme using an inducible pTOLT system (2016), Prep. Biochem. Biotechnol., 46, 596-601 .
[Liu 2017] Liu, W.G.; Wang, Y.P.; Zhang, Z.J.; Wang, M.; Lv, Q.X.; Liu, H.W.; Meng, L.C.; Lu, M. Generation and characterization of caprine chymosin in corn seed (2017), Protein Expr. Purif., 135, 78-82 .
[Ersoez 2019] Ersoez, F.; Inan, M. Large-scale production of yak (Bos grunniens) chymosin A in Pichia pastoris (2019), Protein Expr. Purif., 154, 126-133 .
[Balabova 2023] Balabova, D.V.; Belash, E.A.; Belenkaya, S.V.; Shcherbakov, D.N.; Belov, A.N.; Koval, A.D.; Mironova, A.V.; Bondar, A.A.; Volosnikova, E.A.; Arkhipov, S.G.; Sokolova, O.O.; Chirkova, V.Y.; Elchaninov, V.V. Biochemical properties of a promising milk-clotting enzyme, moose (Alces alces) recombinant chymosin (2023), Foods, 12, 3772.